allantoin degradation to glyoxylate III

Organisms with evidence: Phaseolus vulgaris
Source: PlantCyc 17.0

Steps:
[allantoin degradation to ureidoglycolate II (ammonia producing)]
1. (S)-(+)-allantoin [out] + H+ [out] => (S)-(+)-allantoin [in] + H+ [in] (TRANS-RXN0-444)
   no enzyme is linked to this step in the database
2. (S)-(+)-allantoin + H2O => H+ + allantoate (EC 3.5.2.5; ALLANTOINASE-RXN)
   enzyme: allantoinase [Robinia pseudoacacia], encoded by RpALN. Note: A cDNA encoding the enzyme allantoinase (allantion amidohydrolase) was isolated screening a cDNA library of black locust (Robinia pseudacacia) seedlings. The function of the enzyme was confirmed via genetic complementation of a yeast mutant deficient in allantoin hydrolysis. The gene was highly expressed in the cambial region of the tree as well as in spring and fall, which has been discussed as indication for the involvement of this enzyme in nitrogen mobilization (Yang et al. 2004 - 14976234).
   enzyme: allantoinase [Glycine max], gene not recorded; located in endoplasmic reticulum; evidence: PMID 8290630. Note: This enzyme is heat stable.
   enzyme: allantoinase [Arabidopsis thaliana], encoded by AT4G04955
3. 2 H+ + allantoate + H2O => (S)-ureidoglycine + ammonium + CO2 (EC 3.5.3.9; ALLANTOATE-DEIMINASE-RXN)
   enzyme: allantoate amidohydrolase [Arabidopsis thaliana], encoded by AT4G20070; evidence: PMID 16496096, 19935661, 18065556. Note: The cDNA encoding allantoate amidohydrolase was isolated from Arabidopsis thaliana. The enzyme was initially reported to catalyzes the conversion of allantoate to yield (S)-ureidoglycolate via a (-)-ureidoglycine, but a later study showed that the enzyme catalyzes only the first part - conversion of allantoate to a (-)-ureidoglycine The function of the gene was confirmed by complementation of Saccharomyces cerevisiae YIR029W mutants, blocked in allantoate degradation. Mutants with T-DNA insertions in AT4G20070, the gene encoding the enzyme, showed normal growth on standard medium, but growth was completely blocked when the sole N source was allantoin. The enzyme was expressed in all tissues indicating a vital role in metabolism. It was proposed that the enzyme is involved in the purine salvage pathway through ureide biosynthesis and degradation. The gene was subsequently cloned, expressed in planta in the form of several StrepII-tagged variants, and highly purified from leaf extracts. The enzyme requires Mn2+ and exists as a homodimer.
   enzyme: allantoate amidohydrolase [Phaseolus vulgaris], gene not recorded; activated by phenylhydrazine (allosteric); inhibited by EDTA; evidence: PMID 17594111. Note: An allantoate degrading enzyme has been partially purified from developing fruits of Phaseolus vulgaris, and is the first such enzyme to be purified from a plant. The enzyme, which was purified 22-fold, produced ammonia and not urea, suggesting that it is an allantoate amidohydrolase. Surprisingly, ammonia was found in low amounts, about 10% of the amount of (S)-ureidoglycolate produced. The reason for this in not known. Enzymatic activity depended on phenylhydrazine,which acted as an activator at low concentrations. EDTA inhibited activity completely, and this inhibition was reversed by manganese, suggesting Mn2+ is a cofactor.
   enzyme: allantoate amidohydrolase [Glycine max], gene not recorded; evidence: PMID 10944160, 15020640. Note: As part of the allantoin degradation pathway, allantoate can be converted to S-(-)-ureidoglycolate in two routes. In one route (EC 3.5.3.4) the nitrogen is liberated as urea and in the other (EC 3.5.3.9) it is liberated as ammonia (the later route is performed in two steps, via the intermediate a (-)-ureidoglycine). There has been an ongoing debate which of these routes are used by plants, and specifically by Glycine max. Early reports found that different cultivars were utilizing different routes [PMID 16664492, 16664133, 16665292, 16666035, 10944160]. However, a later study concluded that the previous investigations may have been misled by side effects of the enzyme inhibitor used, and that both cultivars were utilizing the same degradation pathway. In both cases the route from allantoate to S-(-)-ureidoglycolate involved the production of ammonia, while urea was produced later in the pathway, by the EC 4.3.2.3.
4. (S)-ureidoglycine + H2O => (S)-ureidoglycolate + ammonium (EC 3.5.3.26; URUR-RXN)
   enzyme: ureidoglycine aminohydrolase [Arabidopsis thaliana], encoded by UGlyAH (AT4G17050); located in endoplasmic reticulum; evidence: PMID 19935661. Note: The UGlyAH gene, encoding ureidoglycine aminohydrolase, has been discovered based on its functional association with the AT4G20070 gene and possession of a predicted ER targeting sequence. The gene was cloned, expressed and purified. The purified protein showed no activity with allantoate as substrate, but when combined with allantoate amidohydrolase, the ammonium release was accelerated, and stoichiometric amounts of (S)-ureidoglycolate were generated. When ureidoglycolate amidohydrolase was also added to the mixture, allantoate was completely hydrolyzed to glyoxylate and ammonia without a urea intermediate, confirming that UGlyAH encodes an enzyme that converts a (-)-ureidoglycine to (S)-ureidoglycolate.
5. (S)-ureidoglycolate => urea + glyoxylate (EC 4.3.2.3; UREIDOGLYCOLATE-LYASE-RXN)
   enzyme: ureidoglycolate urea-lyase [Cicer arietinum], gene not recorded; evidence: PMID 15020640, 11161040. Note: As part of the allantoin degradation pathway, (S)-ureidoglycolate can be converted to glyoxylate in two routes. In one route (EC 3.5.3.19) the nitrogen is liberated as ammonia, and in the other (EC 4.3.2.3) it is liberated as urea. Both activities have been described in plants. urea generation from (S)-ureidoglycolate has been described in Glycine max, a ureide transporter, and in Cicer arietinum (chickpea), an amide transporter (this entry). ureidoglycolate urea-lyase was isolated from Cicer arietinum. Activity was detected in all the tissues analyzed, but highest levels of specific activity were found in pods, from which it has been purified 1500-fold and characterized. The enzyme, which is a homohexamer, is extremely heat stable, and has maximum activity at temperature above 70 oC.
   enzyme: ureidoglycolate lyase [Phaseolus vulgaris], gene not recorded; activated by L-asparagine (allosteric); evidence: PMID 16333637. Note: ureidoglycolate lyase was purified from developing fruits of Phaseolus vulgaris (French bean), a ureide-transporting legume. The enzyme, which is a homohexamer of 240 kDa, was purified 280-fold to homogeneity. Activity exhibited hyperbolic Michaelian kinetics with a Km value for (S)-ureidoglycolate of 3.9 mM, and dependended of manganese and asparagine. The enzyme activity was detected in all tissues analyzed, but the highest levels were found in developing fruits.

Genes (4): RpALN, AT4G04955, AT4G20070, UGlyAH

Identifier: PWY-5705
Pathway class: Allantoin Degradation
Sub-pathways: allantoin degradation to ureidoglycolate II (ammonia producing)
Expected taxonomic range: Viridiplantae; Bacteria
References: PMID 10601204, 1245468, 786256, 7503567

Summary:
General Background Allantoin is a common product of purine degradation. Allantoin is rich in nitrogen, and many organisms are able to degrade and recycle it. Some bacteria, including Bacillus fastidiosus, Delftia acidovorans and Ralstonia eutropha JMP134, do so under aerobic conditions, while others such as Escherichia coli K-12, Streptococcus allantoicus and Providencia rettgeri do so only anaerobically. Allantoin degradation is not limited to bacteria. Ureide-transporting plants convert fixed nitrogen in their roots to allantoin and allantoate, which are then transported to upper parts of the plant, where they are degraded to release the nitrogen. In addition, some fungi and animals also degrade allantoin. The first step of the pathway, catalyzed by allantoinase, comprises the hydrolysis of the internal amide bond of S-allantoin, forming allantoate [PMID 786256]. This enzyme turned out to be common to all organisms that can degrade allantoin, and is the first step in all allantoin degradation pathways. Allantoate is converted to S-(-)-ureidoglycolate via one of two routes. In the first route the nitrogen is liberated in a single step in the form of urea (EC 3.5.3.4), while in the other route it is liberated in the form of ammonia in two steps, via the intermediate a (-)-ureidoglycine (starting with EC 3.5.3.9). The next step in the pathway is the conversion of S-(-)-ureidoglycolate to glyoxylate. Similarly, this conversion can proceed with the liberation of either urea (EC 4.3.2.3) or ammonia (EC 3.5.3.19). Several combinations of these routes have been documented. Some organisms possess pathways that produce solely urea (see allantoin degradation to glyoxylate I), some produce only ammonia (see allantoin degradation to glyoxylate II), and some produce both (see allantoin degradation to glyoxylate III). In addition, some anaerobic organisms can degrade allantoin to oxalurate instead of glyoxylate (see allantoin degradation IV (anaerobic)). About This Pathway In this hybrid pathway allantoate amidohydrolase monomer and ureidoglycine aminohydrolase catalyze the first two steps, producing S-(-)-ureidoglycolate and ammonia, while ureidoglycolate lyase gives rise to glyoxylate and urea. This pathway has been clearly documented in enterobacteria, including Escherichia coli K-12 [PMID 10601204, 20038185], and some other bacteria, such as Bacillus fastidiosus [PMID 7503567]. There has been an ongoing debate regarding which pathway(s) operate in plants, but some research suggests that the hybrid pathway may exist in Glycine max and Phaseolus vulgaris [PMID 15020640, 17594111].
